Curated chemical-gene interactions, Comparative Toxicogenomics Database
Organism: Mesocricetus auratus

Interactions in context:
- [the compound co-treated with Dietary Fats] affects the expression of CPT1B mRNA (PMID 24759758)
- [the compound co-treated with Dietary Fats] results in increased expression of PPARG mRNA (PMID 24759758)
- [the compound co-treated with Dietary Fats] results in increased expression of SLC2A4 mRNA (PMID 24759758)

Compound: Bezafibrate (MeSH D001629)
